# BDP1 (BDP1 general transcription factor IIIB subunit)

Organism: Homo sapiens
Source: OmniPath curated transcription factor targets

Targets, with the resources that list them (96):
- ABL1 (ABL proto-oncogene 1, non-receptor tyrosine kinase): ENCODE-proximal
- ACTRT3 (actin related protein T3): ENCODE-proximal
- AGBL5 (AGBL carboxypeptidase 5): ENCODE-proximal
- AIF1L (allograft inflammatory factor 1 like): ENCODE-proximal
- ALOXE3 (arachidonate epidermal lipoxygenase 3): ENCODE-proximal
- ANG (angiogenin): ENCODE-proximal
- ANKRD30BL (ankyrin repeat domain 30B like): ENCODE-proximal
- ARHGEF39 (Rho guanine nucleotide exchange factor 39): ENCODE-proximal
- B3GNT2 (UDP-GlcNAc:betaGal beta-1,3-N-acetylglucosaminyltransferase 2): ENCODE-proximal
- B4GAT1 (beta-1,4-glucuronyltransferase 1): ENCODE-proximal
- BCR (BCR activator of RhoGEF and GTPase): ENCODE-proximal
- BORCS6 (BLOC-1 related complex subunit 6): ENCODE-proximal
- BRMS1 (BRMS1 transcriptional repressor and anoikis regulator): ENCODE-proximal
- CCDC107 (coiled-coil domain containing 107): ENCODE-proximal
- CCDC116 (coiled-coil domain containing 116): ENCODE-proximal
- CCDC136 (coiled-coil domain containing 136): ENCODE-proximal
- CDC45 (cell division cycle 45): ENCODE-proximal
- CFAP418 (cilia and flagella associated protein 418): ENCODE-proximal
- CNN2 (calponin 2): ENCODE-proximal
- CRKL (CRK like proto-oncogene, adaptor protein): ENCODE-proximal
- DGCR8 (DGCR8 microprocessor complex subunit): ENCODE-proximal
- DPP9 (dipeptidyl peptidase 9): ENCODE-proximal
- FANK1 (fibronectin type III and ankyrin repeat domains 1): ENCODE-proximal
- FMC1 (formation of mitochondrial complex V assembly factor 1): ENCODE-proximal
- GSTA4 (glutathione S-transferase alpha 4): ENCODE-proximal
- H2AC17 (H2A clustered histone 17): ENCODE-proximal
- H2BC17 (H2B clustered histone 17): ENCODE-proximal
- H4C9 (H4 clustered histone 9): ENCODE-proximal
- HES7 (hes family bHLH transcription factor 7): ENCODE-proximal
- HIRA (histone cell cycle regulator): ENCODE-proximal
- HMGN4 (high mobility group nucleosomal binding domain 4): ENCODE-proximal
- HSPA6 (heat shock protein family A (Hsp70) member 6): ENCODE-proximal
- IGLL5 (immunoglobulin lambda like polypeptide 5): ENCODE-proximal
- ILF2 (interleukin enhancer binding factor 2): ENCODE-proximal
- KIF5C (kinesin family member 5C): ENCODE-proximal
- KNL1 (kinetochore scaffold 1): ENCODE-proximal
- LAMC3 (laminin subunit gamma 3): ENCODE-proximal
- LASP1 (LIM and SH3 protein 1): ENCODE-proximal
- LTA4H (leukotriene A4 hydrolase): ENCODE-proximal
- MAPK1 (mitogen-activated protein kinase 1): ENCODE-proximal
- MDM4 (MDM4 regulator of p53): ENCODE-proximal
- MED16 (mediator complex subunit 16): ENCODE-proximal
- MPZL1 (myelin protein zero like 1): ENCODE-proximal
- MRPL40 (mitochondrial ribosomal protein L40): ENCODE-proximal
- MTRNR2L1 (MT-RNR2 like 1 (pseudogene)): ENCODE-proximal
- MYC (MYC proto-oncogene, bHLH transcription factor): TRRUST; PMID 12734418
- MYNN (myoneurin): ENCODE-proximal
- NBPF1 (NBPF member 1): ENCODE-proximal
- NDUFS7 (NADH:ubiquinone oxidoreductase core subunit S7): ENCODE-proximal
- NPR1 (natriuretic peptide receptor 1): ENCODE-proximal
- NUP214 (nucleoporin 214): ENCODE-proximal
- OPN1SW (opsin 1, short wave sensitive): ENCODE-proximal
- OR2B2 (olfactory receptor family 2 subfamily B member 2): ENCODE-proximal
- PCGF2 (polycomb group ring finger 2): ENCODE-proximal
- PCYOX1 (prenylcysteine oxidase 1): ENCODE-proximal
- PDE4DIP (phosphodiesterase 4D interacting protein): ENCODE-proximal
- PI4KA (phosphatidylinositol 4-kinase alpha): ENCODE-proximal
- PLXDC1 (plexin domain containing 1): ENCODE-proximal
- POLG (DNA polymerase gamma, catalytic subunit): ENCODE-proximal
- POLR3E (RNA polymerase III subunit E): ENCODE-proximal
- PPIL2 (peptidylprolyl isomerase like 2): ENCODE-proximal
- PPP6R3 (protein phosphatase 6 regulatory subunit 3): ENCODE-proximal
- PRAME (PRAME nuclear receptor transcriptional regulator): ENCODE-proximal
- PRMT5 (protein arginine methyltransferase 5): ENCODE-proximal
- PSMA3 (proteasome 20S subunit alpha 3): ENCODE-proximal
- PSMB3 (proteasome 20S subunit beta 3): ENCODE-proximal
- RAB11A (RAB11A, member RAS oncogene family): ENCODE-proximal
- RAB36 (RAB36, member RAS oncogene family): ENCODE-proximal
- RB1 (RB transcriptional corepressor 1): TRRUST; PMID 12734418
- RNASE4 (ribonuclease A family member 4): ENCODE-proximal
- RS1 (retinoschisin 1): ENCODE-proximal
- RSPH14 (radial spoke head 14 homolog): ENCODE-proximal
- SACM1L (SAC1 like phosphatidylinositide phosphatase): ENCODE-proximal
- SDF2L1 (stromal cell derived factor 2 like 1): ENCODE-proximal
- SEC22B (SEC22 homolog B, vesicle trafficking protein): ENCODE-proximal
- SERPIND1 (serpin family D member 1): ENCODE-proximal
- SHF (Src homology 2 domain containing F): ENCODE-proximal
- SIT1 (signaling threshold regulating transmembrane adaptor 1): ENCODE-proximal
- SLC13A3 (solute carrier family 13 member 3): ENCODE-distal
- SLC7A2 (solute carrier family 7 member 2): ENCODE-proximal
- SNAP29 (synaptosome associated protein 29): ENCODE-proximal
- TIA1 (TIA1 cytotoxic granule associated RNA binding protein): ENCODE-proximal
- TMEM259 (transmembrane protein 259): ENCODE-proximal
- TOP3B (DNA topoisomerase III beta): ENCODE-proximal
- TP53 (tumor protein p53): TRRUST; PMID 12734418
- TRIM41 (tripartite motif containing 41): ENCODE-proximal
- TRIM48 (tripartite motif containing 48): ENCODE-proximal
- TRIM7 (tripartite motif containing 7): ENCODE-proximal
- UBC (ubiquitin C): ENCODE-proximal
- YDJC (YdjC chitooligosaccharide deacetylase homolog): ENCODE-proximal
- YPEL1 (yippee like 1): ENCODE-proximal
- ZNF184 (zinc finger protein 184): ENCODE-proximal
- ZNF280A (zinc finger protein 280A): ENCODE-proximal
- ZNF280B (zinc finger protein 280B): ENCODE-proximal
- ZNF595 (zinc finger protein 595): ENCODE-proximal
- ZNF718 (zinc finger protein 718): ENCODE-proximal
